Organism: Homo sapiens
Source: UniProt_location, locational category of intercellular communication

Members (12075):
SLC4A8, SLC50A1, SLC51A, SLC52A3, SLC5A5, SLC5A7, SLC66A1, SLC6A17, SLC6A4, SLC7A14, SLC7A5, SLC7A6OS, SLC8A2, SLC8A3, SLC8B1, SLC9A3, SLC9A5, SLC9A6, SLC9A7, SLC9A8, SLC9A9, SLC9B2, SLCO1B3-SLCO1B7, SLCO2A1, SLF1, SLF2, SLFN11, SLFN12, SLFN13, SLFN14, SLIRP, SLK, SLMAP, SLN, SLTM, SLU7, SLX1B, SLX4, SLX9, SMAD1, SMAD2, SMAD3, SMAD4, SMAD5, SMAD6, SMAD7, SMAD9, SMAGP, SMAP2, SMARCA1
SMARCA2, SMARCA4, SMARCA5, SMARCAD1, SMARCAL1, SMARCB1, SMARCC1, SMARCC2, SMARCD1, SMARCD2, SMARCD3, SMARCE1, SMC1A, SMC1B, SMC2, SMC3, SMC4, SMC5, SMC6, SMCHD1, SMCP, SMCR8, SMDT1, SMG1, SMG5, SMG6, SMG7, SMIM14, SMIM20, SMIM22, SMIM26, SMIM30, SMIM45, SMN1, SMNDC1, SMOX, SMPD1, SMPD3, SMPD4, SMTN, SMTNL1, SMU1, SMUG1, SMURF1, SMURF2, SMYD1, SMYD2, SMYD3, SMYD4, SMYD5
SNAI1, SNAI2, SNAI3, SNAP25, SNAP29, SNAP47, SNAPC1, SNAPC2, SNAPC3, SNAPC4, SNAPC5, SNAPIN, SNCA, SNCAIP, SNCB, SNCG, SND1, SNF8, SNIP1, SNN, SNORC, SNRK, SNRNP200, SNRNP25, SNRNP27, SNRNP35, SNRNP40, SNRNP48, SNRNP70, SNRPA, SNRPA1, SNRPB, SNRPB2, SNRPC, SNRPD1, SNRPD2, SNRPD3, SNRPE, SNRPF, SNRPG, SNRPGP15, SNRPN, SNTA1, SNTB1, SNTB2, SNTG1, SNTG2, SNU13, SNUPN, SNURF
SNW1, SNX1, SNX10, SNX11, SNX13, SNX14, SNX15, SNX16, SNX17, SNX18, SNX19, SNX2, SNX20, SNX21, SNX22, SNX24, SNX25, SNX27, SNX3, SNX30, SNX33, SNX4, SNX5, SNX6, SNX7, SNX8, SNX9, SOAT1, SOAT2, SOCS1, SOCS2, SOCS7, SOD1, SOD2, SOD3, SOHLH1, SOHLH2, SON, SORBS1, SORBS2, SORBS3, SORCS2, SORD, SORL1, SORT1, SOX1, SOX10, SOX11, SOX12, SOX13
SOX14, SOX15, SOX17, SOX18, SOX2, SOX21, SOX3, SOX30, SOX4, SOX5, SOX6, SOX7, SOX8, SOX9, SP1, SP100, SP110, SP140, SP2, SP3, SP4, SP5, SP6, SP7, SP8, SP9, SPAAR, SPACA1, SPACA3, SPACA4, SPACA6, SPACA7, SPACA9, SPACDR, SPAG1, SPAG16, SPAG17, SPAG4, SPAG5, SPAG6, SPAG7, SPAG8, SPAG9, SPANXA1, SPANXB1, SPANXC, SPANXD, SPART, SPAST, SPATA1
SPATA13, SPATA16, SPATA17, SPATA18, SPATA19, SPATA2, SPATA22, SPATA24, SPATA33, SPATA4, SPATA46, SPATA7, SPATC1, SPATC1L, SPATS2, SPATS2L, SPC24, SPC25, SPCS1, SPCS2, SPCS3, SPDEF, SPDL1, SPDYA, SPDYC, SPECC1, SPECC1L, SPEF1, SPEF2, SPEG, SPEM1, SPEN, SPESP1, SPG11, SPG21, SPG7, SPHK1, SPHK2, SPHKAP, SPI1, SPIB, SPIC, SPICE1, SPIDR, SPIN1, SPIN2A, SPIN2B, SPIN4, SPINDOC, SPINK2
SPINT1, SPINT2, SPIRE1, SPIRE2, SPMAP2, SPMIP10, SPMIP11, SPMIP4, SPMIP5, SPMIP6, SPMIP8, SPMIP9, SPNS1, SPNS2, SPO11, SPO16, SPOCD1, SPOP, SPOPL, SPOUT1, SPPL2A, SPPL2B, SPPL2C, SPPL3, SPR, SPRED1, SPRED2, SPRING1, SPRR1A, SPRR1B, SPRR2A, SPRR2B, SPRR2D, SPRR2E, SPRR2F, SPRR2G, SPRR3, SPRR4, SPRTN, SPRY1, SPRY2, SPRY3, SPRY4, SPSB1, SPSB2, SPSB3, SPSB4, SPTA1, SPTAN1, SPTB
SPTBN1, SPTBN2, SPTBN4, SPTBN5, SPTLC1, SPTLC2, SPTLC3, SPTSSA, SPTSSB, SPTY2D1, SPX, SPZ1, SQLE, SQOR, SQSTM1, SRA1, SRC, SRCAP, SRCIN1, SRD5A1, SRD5A2, SRD5A3, SREBF1, SREBF2, SREK1, SRF, SRFBP1, SRGAP2, SRGN, SRI, SRL, SRMS, SRP14, SRP19, SRP54, SRP68, SRP72, SRP9, SRPK1, SRPK2, SRPK3, SRPRA, SRPRB, SRPX2, SRRD, SRRM1, SRRM2, SRRM4, SRRT, SRSF1
SRSF10, SRSF11, SRSF12, SRSF2, SRSF3, SRSF4, SRSF5, SRSF6, SRSF7, SRSF8, SRSF9, SRSP, SRXN1, SRY, SS18, SS18L1, SSB, SSBP1, SSBP2, SSBP3, SSBP4, SSC5D, SSH1, SSH2, SSH3, SSNA1, SSR1, SSR2, SSR3, SSR4, SSRP1, SSTR2, SSU72, SSU72L1, SSU72L2, SSU72L3, SSU72L4, SSU72L5, SSU72L6, SSUH2, SSX1, SSX2, SSX2IP, ST13, ST13P4, ST13P5, ST18, ST3GAL1, ST3GAL2, ST3GAL3
ST3GAL4, ST3GAL5, ST3GAL6, ST6GAL1, ST6GAL2, ST6GALNAC1, ST6GALNAC2, ST6GALNAC3, ST6GALNAC4, ST6GALNAC5, ST6GALNAC6, ST8SIA1, ST8SIA2, ST8SIA3, ST8SIA4, ST8SIA5, ST8SIA6, STAB2, STAC, STAC2, STAC3, STAG1, STAG2, STAG3, STAG3L1, STAG3L2, STAG3L3, STAM, STAM2, STAMBP, STAP1, STAP2, STAR, STARD10, STARD13, STARD3, STARD3NL, STARD7, STARD9, STAT1, STAT2, STAT3, STAT4, STAT5A, STAT5B, STAT6, STAU1, STAU2, STBD1, STEAP1
STEAP2, STEAP3, STEAP4, STEEP1, STH, STIL, STIM1, STIM2, STIMATE, STING1, STIP1, STK11, STK11IP, STK16, STK17A, STK17B, STK24, STK25, STK26, STK3, STK33, STK35, STK36, STK38, STK38L, STK39, STK4, STK40, STMN1, STMN2, STMN3, STMN4, STMP1, STN1, STOM, STOML1, STOML2, STON1, STON2, STOX1, STPG1, STPG4, STRA8, STRADA, STRADB, STRAP, STRBP, STRIP1, STRIP2, STRIT1
STRN, STRN3, STRN4, STS, STT3A, STT3B, STUB1, STX10, STX11, STX12, STX16, STX17, STX18, STX19, STX1A, STX1B, STX5, STX6, STX7, STXBP1, STXBP3, STXBP4, STXBP5, STXBP5L, STXBP6, STYX, STYXL1, STYXL2, SUB1, SUCLA2, SUCLG1, SUCLG2, SUCO, SUDS3, SUFU, SUGCT, SUGP1, SUGP2, SUGT1, SULF1, SULF2, SULT1A1, SULT1A2, SULT1A3, SULT1A4, SULT1B1, SULT1C2, SULT1C3, SULT1C4, SULT1E1
SULT2A1, SULT2B1, SULT4A1, SULT6B1, SUMF1, SUMF2, SUMO1, SUMO1P1, SUMO2, SUMO3, SUN1, SUN2, SUN3, SUN5, SUOX, SUPT16H, SUPT20H, SUPT3H, SUPT4H1, SUPT5H, SUPT6H, SUPT7L, SUPV3L1, SURF1, SURF4, SURF6, SUV39H1, SUV39H2, SUZ12, SV2A, SV2B, SV2C, SVBP, SVEP1, SVIL, SVIP, SVOP, SWAP70, SWI5, SWSAP1, SYAP1, SYBU, SYCE1, SYCE2, SYCE3, SYCP1, SYCP2, SYCP2L, SYCP3, SYF2
SYK, SYMPK, SYN1, SYN3, SYNC, SYNCRIP, SYNDIG1, SYNDIG1L, SYNE1, SYNE2, SYNE3, SYNE4, SYNGR1, SYNGR2, SYNGR3, SYNJ1, SYNJ2, SYNJ2BP, SYNM, SYNPO, SYNPO2, SYNPO2L, SYNPR, SYNRG, SYP, SYPL1, SYS1, SYT1, SYT10, SYT11, SYT12, SYT2, SYT3, SYT4, SYT5, SYT6, SYT7, SYT8, SYT9, SYTL2, SYTL3, SYTL4, SYVN1, SZT2, TAAR1, TAB1, TAB2, TACC1, TACC2, TACC3
TACO1, TADA1, TADA2A, TADA2B, TADA3, TAF1, TAF10, TAF11, TAF12, TAF13, TAF15, TAF1A, TAF1B, TAF1C, TAF1D, TAF1L, TAF2, TAF3, TAF4, TAF4B, TAF5, TAF5L, TAF6, TAF6L, TAF7, TAF7L, TAF8, TAF9, TAF9B, TAFA2, TAFAZZIN, TAGLN, TAL1, TALDO1, TAMALIN, TAMM41, TANGO2, TANK, TAOK1, TAOK2, TAOK3, TAP1, TAP2, TAPBP, TAPBPL, TAPT1, TARBP2, TARDBP, TARS1, TARS2
TARS3, TASL, TASOR, TATDN1, TATDN2, TATDN3, TAX1BP1, TAX1BP3, TBATA, TBC1D1, TBC1D10B, TBC1D12, TBC1D13, TBC1D14, TBC1D15, TBC1D17, TBC1D2, TBC1D21, TBC1D23, TBC1D24, TBC1D25, TBC1D2B, TBC1D31, TBC1D32, TBC1D4, TBC1D5, TBC1D7, TBC1D8B, TBCA, TBCB, TBCC, TBCCD1, TBCD, TBCE, TBCEL, TBCK, TBK1, TBL1X, TBL1XR1, TBL1Y, TBL3, TBP, TBPL1, TBPL2, TBR1, TBRG1, TBRG4, TBX1, TBX10, TBX15
TBX18, TBX19, TBX2, TBX20, TBX21, TBX22, TBX3, TBX4, TBX5, TBX6, TBXAS1, TBXT, TC2N, TCAIM, TCAP, TCEA1, TCEA2, TCEA3, TCEAL1, TCEAL2, TCEAL3, TCEAL4, TCEAL5, TCEAL6, TCEAL7, TCEAL8, TCEAL9, TCEANC2, TCERG1, TCF12, TCF15, TCF19, TCF20, TCF21, TCF23, TCF24, TCF25, TCF3, TCF4, TCF7, TCF7L1, TCF7L2, TCFL5, TCHP, TCIM, TCL1A, TCOF1, TCP1, TCP10L, TCP11
TCP11L2, TCTE1, TCTN1, TCTN2, TDG, TDH, TDP1, TDP2, TDRD1, TDRD3, TDRD5, TDRD6, TDRD7, TDRD9, TDRG1, TDRKH, TDRP, TEAD1, TEAD2, TEAD3, TEAD4, TEC, TECPR1, TECR, TECRL, TEDC1, TEDC2, TEF, TEFM, TEK, TEKT1, TEKT2, TEKT3, TEKT4, TEKT5, TEKTIP1, TEKTL1, TELO2, TEN1, TENM1, TENM2, TENM4, TENT2, TENT4A, TENT4B, TENT5A, TENT5B, TENT5C, TEP1, TEPSIN
TERB1, TERB2, TERF1, TERF2, TERF2IP, TERT, TES, TESC, TESK1, TESK2, TESMIN, TESPA1, TET1, TET2, TET3, TEX10, TEX101, TEX11, TEX12, TEX14, TEX15, TEX19, TEX2, TEX22, TEX264, TEX44, TEX55, TEX9, TFAM, TFAP2A, TFAP2B, TFAP2C, TFAP2D, TFAP2E, TFAP4, TFB1M, TFB2M, TFCP2, TFCP2L1, TFDP1, TFDP2, TFDP3, TFE3, TFEB, TFEC, TFF3, TFG, TFIP11, TFPI, TFPT
TFR2, TFRC, TGFB1I1, TGFBRAP1, TGIF1, TGIF2, TGIF2LX, TGIF2LY, TGM2, TGM3, TGM5, TGM6, TGOLN2, TGS1, TH, THAP1, THAP11, THAP4, THAP5, THAP7, THBS1, THBS4, THEM4, THEM5, THEMIS, THEMIS2, THG1L, THOC1, THOC2, THOC3, THOC5, THOC6, THOC7, THOP1, THRA, THRAP3, THRB, THRSP, THSD1, THTPA, THUMPD2, THUMPD3, THYN1, TIA1, TIAL1, TIAM2, TICAM1, TICAM2, TICRR, TIFA
TIGAR, TIGD1, TIGD2, TIGD3, TIGD4, TIGD5, TIGD6, TIGD7, TIMELESS, TIMM10, TIMM10B, TIMM13, TIMM17A, TIMM17B, TIMM21, TIMM22, TIMM23, TIMM23B, TIMM29, TIMM44, TIMM50, TIMM8A, TIMM8B, TIMM9, TIMMDC1, TINF2, TIPARP, TIPIN, TIPRL, TIRAP, TJAP1, TJP2, TJP3, TK1, TK2, TKTL1, TLCD3B, TLE1, TLE2, TLE3, TLE4, TLE5, TLE6, TLK1, TLK2, TLN1, TLN2, TLR1, TLR2, TLR3
TLR4, TLR6, TLR7, TLR8, TLR9, TLX1, TLX2, TLX3, TM4SF19, TM4SF20, TM4SF5, TM6SF1, TM6SF2, TM7SF2, TM9SF1, TM9SF2, TM9SF4, TMA16, TMBIM1, TMBIM4, TMBIM6, TMC6, TMC8, TMCC1, TMCC2, TMCC3, TMCO1, TMCO5A, TMED1, TMED10, TMED2, TMED3, TMED4, TMED5, TMED6, TMED7, TMED9, TMEM100, TMEM106B, TMEM106C, TMEM108, TMEM109, TMEM11, TMEM115, TMEM119, TMEM120A, TMEM120B, TMEM126A, TMEM126B, TMEM127
TMEM129, TMEM130, TMEM131L, TMEM132A, TMEM134, TMEM135, TMEM147, TMEM14A, TMEM14C, TMEM150B, TMEM150C, TMEM151A, TMEM160, TMEM163, TMEM165, TMEM167A, TMEM167B, TMEM168, TMEM170A, TMEM174, TMEM175, TMEM176B, TMEM177, TMEM178A, TMEM18, TMEM184A, TMEM186, TMEM192, TMEM196, TMEM198, TMEM201, TMEM203, TMEM208, TMEM209, TMEM210, TMEM214, TMEM216, TMEM223, TMEM225, TMEM230, TMEM235, TMEM238L, TMEM241, TMEM242, TMEM25, TMEM250, TMEM258, TMEM259, TMEM260, TMEM266
TMEM30A, TMEM33, TMEM35A, TMEM38A, TMEM38B, TMEM39A, TMEM39B, TMEM41B, TMEM43, TMEM45B, TMEM50B, TMEM53, TMEM59, TMEM59L, TMEM63A, TMEM63B, TMEM63C, TMEM64, TMEM65, TMEM67, TMEM68, TMEM70, TMEM74, TMEM79, TMEM86A, TMEM86B, TMEM87A, TMEM87B, TMEM8B, TMEM9, TMEM94, TMEM95, TMEM97, TMEM98, TMEM9B, TMF1, TMIGD1, TMLHE, TMOD1, TMOD2, TMOD3, TMOD4, TMPO, TMPRSS12, TMPRSS13, TMPRSS3, TMSB10, TMSB15A, TMSB15B, TMSB15C
TMSB4X, TMSB4Y, TMT1A, TMT1B, TMTC1, TMTC2, TMTC3, TMTC4, TMUB1, TMX1, TMX2, TMX3, TMX4, TNFAIP1, TNFAIP3, TNFAIP8, TNFAIP8L1, TNFAIP8L2, TNFAIP8L3, TNFRSF10A, TNFRSF17, TNFRSF1A, TNFRSF8, TNFSF11, TNFSF14, TNIK, TNIP1, TNIP2, TNK1, TNK2, TNKS, TNKS1BP1, TNKS2, TNMD, TNNI3K, TNP1, TNP2, TNPO1, TNPO2, TNPO3, TNRC6A, TNRC6B, TNS1, TNS2, TNS4, TOB1, TOB2, TOE1, TOGARAM1, TOLLIP
TOM1, TOM1L1, TOMM20, TOMM20L, TOMM22, TOMM34, TOMM40, TOMM40L, TOMM5, TOMM6, TOMM7, TOMM70, TOMT, TONSL, TOP1, TOP1MT, TOP2A, TOP2B, TOP3A, TOP6BL, TOPAZ1, TOPBP1, TOPORS, TOR1A, TOR1AIP1, TOR1AIP2, TOR1B, TOR2A, TOR3A, TOX, TOX2, TOX3, TOX4, TP53, TP53AIP1, TP53BP1, TP53BP2, TP53I13, TP53INP1, TP53INP2, TP53RK, TP53TG3E, TP53TG5, TP63, TP73, TPCN1, TPCN2, TPGS1, TPGS2, TPI1
TPM1, TPM2, TPM3, TPM4, TPMT, TPP1, TPP2, TPPP, TPPP2, TPPP3, TPR, TPRG1, TPRG1L, TPRKB, TPRN, TPRX1, TPRX2, TPRXL, TPST1, TPST2, TPT1, TPTE2, TPX2, TRA2A, TRA2B, TRADD, TRAF2, TRAF3, TRAF3IP1, TRAF3IP3, TRAF4, TRAF5, TRAF6, TRAF7, TRAIP, TRAK1, TRAK2, TRAM1, TRAM1L1, TRAP1, TRAPPC1, TRAPPC10, TRAPPC11, TRAPPC12, TRAPPC14, TRAPPC2, TRAPPC2B, TRAPPC2L, TRAPPC3, TRAPPC3L
TRAPPC4, TRAPPC5, TRAPPC6A, TRAPPC6B, TRAPPC8, TRAPPC9, TRARG1, TRDMT1, TRDN, TREML1, TRERF1, TREX1, TREX2, TRIAP1, TRIB2, TRIB3, TRIM10, TRIM11, TRIM13, TRIM14, TRIM15, TRIM16, TRIM16L, TRIM17, TRIM2, TRIM21, TRIM22, TRIM23, TRIM24, TRIM25, TRIM26, TRIM27, TRIM28, TRIM29, TRIM3, TRIM31, TRIM32, TRIM33, TRIM34, TRIM35, TRIM36, TRIM37, TRIM38, TRIM39, TRIM4, TRIM41, TRIM43, TRIM45, TRIM46, TRIM47
TRIM48, TRIM5, TRIM50, TRIM52, TRIM54, TRIM55, TRIM56, TRIM59, TRIM6, TRIM62, TRIM63, TRIM65, TRIM66, TRIM67, TRIM68, TRIM69, TRIM7, TRIM71, TRIM72, TRIM75, TRIM8, TRIM9, TRIO, TRIOBP, TRIP10, TRIP11, TRIP12, TRIP4, TRIP6, TRIQK, TRIT1, TRMT1, TRMT10A, TRMT10C, TRMT11, TRMT112, TRMT1L, TRMT2A, TRMT2B, TRMT44, TRMT5, TRMT6, TRMT61A, TRMT61B, TRMU, TRNAU1AP, TRNP1, TRNT1, TROAP, TRPC4AP
TRPC7, TRPM1, TRPM2, TRPM4, TRPM7, TRPM8, TRPS1, TRPV2, TRPV3, TRRAP, TRUB1, TRUB2, TSC1, TSC2, TSC22D1, TSC22D3, TSC22D4, TSEN15, TSEN2, TSEN34, TSEN54, TSFM, TSG101, TSGA10, TSHZ1, TSHZ2, TSHZ3, TSKS, TSN, TSNAX, TSNAXIP1, TSPAN1, TSPAN15, TSPAN33, TSPO, TSPO2, TSPOAP1, TSPY1, TSPY10, TSPY2, TSPY3, TSPY4, TSPY8, TSPY9, TSPYL1, TSPYL2, TSR1, TSR3, TSSC4, TSSK1B
TSSK2, TSSK4, TSSK6, TST, TSTD1, TTBK1, TTBK2, TTC12, TTC17, TTC19, TTC21B, TTC23L, TTC28, TTC29, TTC3, TTC4, TTC41P, TTC5, TTC7A, TTC7B, TTC8, TTF1, TTF2, TTI1, TTLL1, TTLL11, TTLL12, TTLL3, TTLL4, TTLL5, TTLL6, TTLL7, TTLL8, TTLL9, TTMP, TTN, TTPA, TTR, TUB, TUBA1A, TUBA1B, TUBA1C, TUBA3C, TUBA3D, TUBA3E, TUBA4A, TUBA4B, TUBA8, TUBAL3, TUBB
TUBB1, TUBB2A, TUBB2B, TUBB3, TUBB4A, TUBB4B, TUBB6, TUBB8, TUBB8B, TUBD1, TUBE1, TUBG1, TUBG2, TUBGCP2, TUBGCP3, TUBGCP4, TUBGCP5, TUBGCP6, TUFM, TUG1, TULP1, TULP2, TULP3, TULP4, TUNAR, TUSC3, TUT1, TUT4, TUT7, TWF1, TWF2, TWIST1, TWIST2, TWNK, TXK, TXLNG, TXN, TXN2, TXNDC11, TXNDC12, TXNDC16, TXNDC17, TXNDC2, TXNDC5, TXNDC8, TXNDC9, TXNIP, TXNL1, TXNL4A, TXNL4B
TXNRD1, TXNRD2, TXNRD3, TYMS, TYR, TYRP1, TYSND1, U2AF1, U2AF1L4, U2AF2, U2SURP, UACA, UAP1, UBA1, UBA2, UBA5, UBA52, UBA7, UBAC1, UBAC2, UBAP1, UBAP2, UBAP2L, UBASH3A, UBASH3B, UBB, UBC, UBD, UBE2A, UBE2B, UBE2D1, UBE2D3, UBE2E1, UBE2E3, UBE2G2, UBE2I, UBE2J1, UBE2J2, UBE2K, UBE2L3, UBE2N, UBE2O, UBE2Q1, UBE2Q2, UBE2QL1, UBE2T, UBE2V1, UBE2W, UBE2Z, UBE3A
UBE3D, UBE4A, UBE4B, UBIAD1, UBL4A, UBL4B, UBL5, UBLCP1, UBN1, UBOX5, UBP1, UBQLN1, UBQLN2, UBQLN4, UBR1, UBR2, UBR4, UBR5, UBTD2, UBTF, UBTFL1, UBTFL6, UBXN1, UBXN11, UBXN2A, UBXN2B, UBXN4, UBXN6, UBXN7, UBXN8, UCHL1, UCHL3, UCHL5, UCKL1, UCP1, UCP2, UCP3, UFD1, UFL1, UFM1, UFSP1, UFSP2, UGCG, UGGT1, UGGT2, UGP2, UGT1A1, UGT1A10, UGT1A3, UGT1A4
UGT1A5, UGT1A6, UGT1A7, UGT1A8, UGT1A9, UGT2A1, UGT2A2, UGT2B10, UGT2B11, UGT2B15, UGT2B17, UGT2B28, UGT2B4, UGT2B7, UGT8, UHMK1, UHRF1, UHRF2, UIMC1, ULBP1, ULBP2, ULK1, ULK2, ULK3, UMODL1, UNC119, UNC13A, UNC13B, UNC13C, UNC13D, UNC45A, UNC45B, UNC50, UNC5CL, UNC93B1, UNCX, UNG, UNK, UNKL, UPB1, UPF1, UPF2, UPF3A, UPF3B, UPK3A, UPRT, UQCC1, UQCC2, UQCC3, UQCC4
UQCC5, UQCC6, UQCR10, UQCR11, UQCRB, UQCRC1, UQCRC2, UQCRFS1, UQCRH, UQCRHL, UQCRQ, URAD, URB1, URB2, URGCP, URI1, URM1, UROD, USB1, USE1, USF1, USF2, USF3, USH1C, USH1G, USO1, USP1, USP10, USP11, USP12, USP13, USP14, USP15, USP16, USP17L1, USP17L10, USP17L11, USP17L12, USP17L13, USP17L15, USP17L17, USP17L18, USP17L19, USP17L2, USP17L20, USP17L21, USP17L22, USP17L23, USP17L24, USP17L3
USP17L4, USP17L5, USP17L6P, USP17L7, USP17L8, USP18, USP19, USP2, USP20, USP21, USP22, USP25, USP26, USP27X, USP28, USP29, USP3, USP30, USP32, USP33, USP35, USP36, USP37, USP38, USP39, USP4, USP44, USP45, USP46, USP47, USP48, USP49, USP5, USP50, USP51, USP6, USP6NL, USP7, USP8, USP9X, USPL1, UST, UTF1, UTP11, UTP14A, UTP14C, UTP15, UTP18, UTP20, UTP23
UTP25, UTP3, UTP4, UTP6, UTRN, UTY, UVRAG, UVSSA, UXS1, UXT, VAC14, VAMP1, VAMP2, VAMP3, VAMP4, VAMP5, VAMP7, VAMP8, VAPA, VAPB, VARS2, VASH1, VASH2, VASP, VAT1, VAX1, VAX2, VBP1, VCL, VCP, VCPIP1, VCPKMT, VDAC1, VDAC2, VDAC3, VDR, VEGFA, VENTX, VEZF1, VEZT, VGF, VGLL1, VGLL2, VGLL3, VGLL4, VHL, VIL1, VIM, VIPAS39, VIRMA
VKORC1, VKORC1L1, VMA12, VMA21, VMA22, VMAC, VMP1, VOPP1, VPREB1, VPS11, VPS13A, VPS13B, VPS13C, VPS16, VPS18, VPS25, VPS26A, VPS26B, VPS26C, VPS28, VPS29, VPS33A, VPS33B, VPS35, VPS35L, VPS36, VPS37A, VPS37B, VPS37C, VPS37D, VPS39, VPS41, VPS45, VPS4A, VPS4B, VPS50, VPS51, VPS52, VPS53, VPS54, VPS72, VPS8, VRK1, VRK2, VRK3, VRTN, VSX1, VSX2, VTA1, VTI1A
VTI1B, VWA3B, VWA8, VXN, WAC, WAPL, WARS1, WARS2, WAS, WASF1, WASF2, WASF3, WASH2P, WASH3P, WASH4P, WASH6P, WASHC1, WASHC2A, WASHC2C, WASHC3, WASHC4, WASHC5, WASL, WBP11, WBP2, WBP4, WDFY1, WDFY2, WDFY3, WDFY4, WDHD1, WDPCP, WDR1, WDR11, WDR12, WDR13, WDR18, WDR19, WDR20, WDR24, WDR26, WDR3, WDR33, WDR35, WDR36, WDR37, WDR4, WDR41, WDR43, WDR44
WDR45, WDR45B, WDR46, WDR47, WDR48, WDR5, WDR54, WDR55, WDR59, WDR6, WDR62, WDR72, WDR73, WDR74, WDR75, WDR77, WDR81, WDR82, WDR83, WDR83OS, WDR90, WDR91, WEE1, WEE2, WFS1, WHAMM, WHR1, WHRN, WIPF1, WIPF2, WIPF3, WIPI1, WIPI2, WIZ, WLS, WNK1, WNK2, WNK3, WRAP53, WRAP73, WRN, WRNIP1, WSCD1, WSCD2, WT1, WTAP, WTIP, WWC1, WWC2, WWC3
WWOX, WWP1, WWP2, WWTR1, XAB2, XAF1, XBP1, XDH, XIAP, XK, XKR8, XPA, XPC, XPNPEP1, XPNPEP3, XPO1, XPO4, XPO5, XPO6, XPO7, XPOT, XRCC1, XRCC2, XRCC3, XRCC4, XRCC5, XRCC6, XRN1, XRN2, XRRA1, XXYLT1, XYLT1, XYLT2, YAE1, YAF2, YAP1, YARS1, YARS2, YBEY, YBX1, YBX2, YBX3, YEATS2, YEATS4, YES1, YIF1A, YIF1B, YIPF1, YIPF2, YIPF3
YIPF4, YIPF5, YIPF6, YIPF7, YJU2, YJU2B, YKT6, YLPM1, YME1L1, YOD1, YPEL1, YPEL2, YPEL3, YPEL4, YPEL5, YRDC, YTHDC1, YTHDC2, YTHDF1, YTHDF2, YTHDF3, YWHAB, YWHAE, YWHAG, YWHAQ, YWHAZ, YY1, YY1AP1, YY2, ZAP70, ZAR1, ZAR1L, ZBED1, ZBED2, ZBED3, ZBED4, ZBED6, ZBP1, ZBTB1, ZBTB10, ZBTB11, ZBTB12, ZBTB14, ZBTB16, ZBTB17, ZBTB18, ZBTB2, ZBTB20, ZBTB21, ZBTB22
ZBTB24, ZBTB25, ZBTB26, ZBTB3, ZBTB32, ZBTB33, ZBTB34, ZBTB37, ZBTB38, ZBTB39, ZBTB4, ZBTB40, ZBTB41, ZBTB42, ZBTB43, ZBTB44, ZBTB45, ZBTB46, ZBTB47, ZBTB48, ZBTB49, ZBTB5, ZBTB6, ZBTB7A, ZBTB7B, ZBTB8A, ZBTB8B, ZBTB9, ZC3H10, ZC3H11A, ZC3H12A, ZC3H12D, ZC3H13, ZC3H14, ZC3H15, ZC3H18, ZC3H3, ZC3H4, ZC3H7A, ZC3H7B, ZC3H8, ZC3HAV1, ZC3HC1, ZC4H2, ZCCHC17, ZCCHC3, ZCCHC4, ZCCHC7, ZCCHC8, ZCCHC9
ZCRB1, ZCWPW1, ZDHHC1, ZDHHC11, ZDHHC12, ZDHHC13, ZDHHC14, ZDHHC15, ZDHHC16, ZDHHC17, ZDHHC18, ZDHHC19, ZDHHC2, ZDHHC20, ZDHHC21, ZDHHC22, ZDHHC23, ZDHHC3, ZDHHC4, ZDHHC6, ZDHHC7, ZDHHC8, ZDHHC9, ZEB1, ZEB2, ZFAND1, ZFAND2A, ZFAND2B, ZFAND5, ZFAND6, ZFAT, ZFC3H1, ZFHX2, ZFHX3, ZFHX4, ZFP1, ZFP14, ZFP2, ZFP28, ZFP3, ZFP30, ZFP36, ZFP36L1, ZFP36L2, ZFP37, ZFP41, ZFP42, ZFP57, ZFP62, ZFP64
ZFP69, ZFP69B, ZFP82, ZFP90, ZFP91, ZFP92, ZFPL1, ZFPM1, ZFPM2, ZFR, ZFTRAF1, ZFX, ZFY, ZFYVE1, ZFYVE16, ZFYVE19, ZFYVE21, ZFYVE26, ZFYVE27, ZFYVE28, ZFYVE9, ZG16, ZG16B, ZGLP1, ZGPAT, ZGRF1, ZHX1, ZHX2, ZHX3, ZIC1, ZIC2, ZIC3, ZIC4, ZIC5, ZIK1, ZIM2, ZIM3, ZKSCAN1, ZKSCAN2, ZKSCAN3, ZKSCAN4, ZKSCAN5, ZKSCAN7, ZKSCAN8, ZMAT1, ZMAT2, ZMAT3, ZMAT4, ZMAT5, ZMIZ1
ZMIZ2, ZMPSTE24, ZMYM1, ZMYM2, ZMYM3, ZMYM5, ZMYM6, ZMYND10, ZMYND11, ZMYND15, ZMYND19, ZMYND8, ZNF10, ZNF100, ZNF101, ZNF106, ZNF107, ZNF112, ZNF114, ZNF117, ZNF12, ZNF121, ZNF124, ZNF131, ZNF132, ZNF133, ZNF134, ZNF135, ZNF136, ZNF137P, ZNF138, ZNF14, ZNF140, ZNF141, ZNF142, ZNF143, ZNF146, ZNF148, ZNF154, ZNF155, ZNF157, ZNF16, ZNF160, ZNF165, ZNF169, ZNF17, ZNF174, ZNF175, ZNF177, ZNF18
ZNF180, ZNF181, ZNF182, ZNF184, ZNF185, ZNF189, ZNF19, ZNF195, ZNF197, ZNF2, ZNF20, ZNF200, ZNF202, ZNF205, ZNF207, ZNF208, ZNF211, ZNF212, ZNF213, ZNF214, ZNF215, ZNF217, ZNF219, ZNF22, ZNF221, ZNF222, ZNF223, ZNF224, ZNF225, ZNF226, ZNF227, ZNF229, ZNF23, ZNF230, ZNF232, ZNF233, ZNF234, ZNF235, ZNF236, ZNF239, ZNF24, ZNF248, ZNF25, ZNF250, ZNF251, ZNF253, ZNF254, ZNF256, ZNF257, ZNF26
ZNF260, ZNF263, ZNF264, ZNF266, ZNF267, ZNF268, ZNF273, ZNF274, ZNF275, ZNF276, ZNF277, ZNF28, ZNF280A, ZNF280B, ZNF280C, ZNF280D, ZNF281, ZNF282, ZNF283, ZNF284, ZNF285, ZNF286A, ZNF286B, ZNF287, ZNF292, ZNF296, ZNF3, ZNF30, ZNF300, ZNF302, ZNF304, ZNF311, ZNF316, ZNF317, ZNF318, ZNF319, ZNF32, ZNF320, ZNF322, ZNF324, ZNF324B, ZNF326, ZNF329, ZNF330, ZNF331, ZNF333, ZNF334, ZNF335, ZNF337, ZNF33A
ZNF33B, ZNF34, ZNF341, ZNF343, ZNF345, ZNF346, ZNF347, ZNF35, ZNF350, ZNF354A, ZNF354B, ZNF354C, ZNF355P, ZNF358, ZNF362, ZNF365, ZNF366, ZNF367, ZNF37A, ZNF382, ZNF383, ZNF384, ZNF385A, ZNF385B, ZNF385C, ZNF385D, ZNF391, ZNF394, ZNF395, ZNF396, ZNF397, ZNF398, ZNF404, ZNF407, ZNF408, ZNF41, ZNF410, ZNF414, ZNF415, ZNF416, ZNF417, ZNF418, ZNF419, ZNF420, ZNF423, ZNF425, ZNF426, ZNF429, ZNF43, ZNF430
ZNF431, ZNF432, ZNF433, ZNF436, ZNF438, ZNF439, ZNF44, ZNF440, ZNF441, ZNF442, ZNF443, ZNF444, ZNF445, ZNF446, ZNF449, ZNF45, ZNF451, ZNF454, ZNF460, ZNF461, ZNF462, ZNF467, ZNF468, ZNF469, ZNF470, ZNF471, ZNF473, ZNF479, ZNF48, ZNF480, ZNF483, ZNF484, ZNF485, ZNF486, ZNF487, ZNF488, ZNF490, ZNF491, ZNF492, ZNF493, ZNF496, ZNF497, ZNF500, ZNF501, ZNF502, ZNF503, ZNF506, ZNF507, ZNF510, ZNF511
ZNF512, ZNF512B, ZNF513, ZNF514, ZNF516, ZNF517, ZNF518A, ZNF518B, ZNF519, ZNF521, ZNF524, ZNF525, ZNF526, ZNF527, ZNF528, ZNF529, ZNF530, ZNF532, ZNF534, ZNF536, ZNF540, ZNF541, ZNF542P, ZNF543, ZNF544, ZNF546, ZNF547, ZNF548, ZNF549, ZNF550, ZNF551, ZNF552, ZNF554, ZNF555, ZNF556, ZNF557, ZNF558, ZNF559, ZNF560, ZNF561, ZNF562, ZNF563, ZNF564, ZNF565, ZNF566, ZNF567, ZNF568, ZNF569, ZNF57, ZNF570
ZNF571, ZNF572, ZNF573, ZNF574, ZNF575, ZNF576, ZNF577, ZNF578, ZNF579, ZNF580, ZNF581, ZNF582, ZNF583, ZNF584, ZNF585A, ZNF585B, ZNF586, ZNF587, ZNF587B, ZNF589, ZNF592, ZNF593, ZNF594, ZNF595, ZNF596, ZNF597, ZNF598, ZNF599, ZNF600, ZNF605, ZNF606, ZNF607, ZNF609, ZNF610, ZNF611, ZNF613, ZNF614, ZNF615, ZNF616, ZNF618, ZNF619, ZNF620, ZNF621, ZNF622, ZNF623, ZNF624, ZNF625, ZNF626, ZNF627, ZNF628
ZNF629, ZNF630, ZNF638, ZNF639, ZNF641, ZNF644, ZNF646, ZNF648, ZNF649, ZNF652, ZNF653, ZNF654, ZNF655, ZNF658, ZNF658B, ZNF66, ZNF660, ZNF662, ZNF664, ZNF665, ZNF667, ZNF668, ZNF669, ZNF670, ZNF671, ZNF672, ZNF674, ZNF675, ZNF676, ZNF677, ZNF678, ZNF679, ZNF680, ZNF681, ZNF682, ZNF683, ZNF684, ZNF687, ZNF688, ZNF689, ZNF69, ZNF691, ZNF692, ZNF695, ZNF696, ZNF697, ZNF699, ZNF7, ZNF70, ZNF700
ZNF701, ZNF702P, ZNF703, ZNF704, ZNF705A, ZNF705B, ZNF705D, ZNF705EP, ZNF705G, ZNF706, ZNF707, ZNF708, ZNF709, ZNF71, ZNF710, ZNF711, ZNF713, ZNF714, ZNF716, ZNF717, ZNF718, ZNF721, ZNF722, ZNF723, ZNF724, ZNF726, ZNF727, ZNF729, ZNF730, ZNF732, ZNF735, ZNF736, ZNF737, ZNF738, ZNF74, ZNF740, ZNF746, ZNF749, ZNF750, ZNF75A, ZNF75CP, ZNF75D, ZNF76, ZNF761, ZNF763, ZNF764, ZNF765, ZNF766, ZNF768, ZNF77
ZNF770, ZNF771, ZNF772, ZNF773, ZNF774, ZNF775, ZNF776, ZNF777, ZNF778, ZNF780A, ZNF780B, ZNF781, ZNF782, ZNF783, ZNF784, ZNF785, ZNF786, ZNF787, ZNF789, ZNF79, ZNF790, ZNF791, ZNF792, ZNF793, ZNF799, ZNF8, ZNF80, ZNF800, ZNF805, ZNF808, ZNF81, ZNF813, ZNF816, ZNF818P, ZNF821, ZNF823, ZNF826P, ZNF827, ZNF829, ZNF83, ZNF830, ZNF835, ZNF836, ZNF837, ZNF84, ZNF840P, ZNF841, ZNF844, ZNF845, ZNF846
ZNF85, ZNF850, ZNF852, ZNF860, ZNF862, ZNF865, ZNF875, ZNF876P, ZNF878, ZNF879, ZNF883, ZNF888, ZNF891, ZNF892, ZNF90, ZNF91, ZNF92, ZNF93, ZNF98, ZNF99, ZNFX1, ZNG1A, ZNG1B, ZNG1C, ZNG1E, ZNG1F, ZNHIT1, ZNHIT3, ZNRD2, ZNRF1, ZNRF2, ZNRF4, ZPBP, ZPBP2, ZPLD1, ZPR1, ZRANB1, ZRANB2, ZRANB3, ZRSR2, ZRSR2P1, ZSCAN1, ZSCAN10, ZSCAN12, ZSCAN16, ZSCAN18, ZSCAN2, ZSCAN20, ZSCAN21, ZSCAN22
ZSCAN23, ZSCAN25, ZSCAN26, ZSCAN29, ZSCAN30, ZSCAN31, ZSCAN32, ZSCAN4, ZSCAN5A, ZSCAN5B, ZSCAN5C, ZSCAN5DP, ZSCAN9, ZSWIM7, ZSWIM8, ZUP1, ZW10, ZWILCH, ZWINT, ZXDA, ZXDB, ZXDC, ZYG11B, ZYX, ZZZ3

Category: intracellular (part 4 of 4)